One subsystem of iEK1008, a genome-scale metabolic model of Mycobacterium tuberculosis H37Rv: 29 reactions and 27 genes.

reaction | equation | compartment | EC | gene rule | PMID
Cyanide sulfurtransferase | Hydrogen cyanide + Thiosulfate → H+ + Sulfite + Thiocyanate | cytosol | 2.8.1.1 | cysA2 [Rv0815c] or sseB [Rv2291] or cysA3 [Rv3117] or sseA [Rv3283] or Rv0390 | -
Homoserine O trans acetylase | Acetyl-CoA + L-Homoserine ⇌ O Acetyl L homoserine + CoA | cytosol | 2.3.1.31 | metA [Rv3341] | -
O acetylhomoserine  thiol  lyase | O Acetyl L homoserine + Hydrogen sulfide → Acetate + H+ + L-Homocysteine | cytosol | 2.5.1.49 | metC [Rv3340] | -
Adenosylhomocysteinase | S-Adenosyl-L-homocysteine + H2O ⇌ Adenosine + L-Homocysteine | cytosol | 3.3.1.1 | sahH [Rv3248c] | -
Cystathionine beta synthase | L-Homocysteine + L-Serine → L-Cystathionine + H2O | cytosol | 4.2.1.22 | cbs [Rv1077] | -
Cystathionine b-lyase | L-Cystathionine + H2O → L-Homocysteine + Ammonium + Pyruvate | cytosol | 4.4.1.8 | Rv0075 or Rv2294 | -
Homocysteine S-methyltransferase | S-Adenosyl-L-methionine + L-Homocysteine → S-Adenosyl-L-homocysteine + H+ + L-Methionine | cytosol | 2.1.1.10 | mmuM [Rv2458] | -
S-adenosylhomocysteine nucleosidase | S-Adenosyl-L-homocysteine + H2O → Adenine + S-Ribosyl-L-homocysteine | cytosol | 3.2.2.9 | mtn [Rv0091] | -
Methionine adenosyltransferase | ATP + H2O + L-Methionine → S-Adenosyl-L-methionine + Phosphate + Diphosphate | cytosol | 2.5.1.6 | metK [Rv1392] | -
Adenosylmethionine decarboxylase | S-Adenosyl-L-methionine + H+ ⇌ S-Adenosylmethioninamine + CO2 | cytosol | 4.1.1.50 | - | -
Methionine oxidation (spontaneous) | Hydrogen peroxide + L-Methionine → H2O + L-Methionine Sulfoxide | cytosol | - | - | -
Methionine oxidation 2 (spontaneous) | Hydrogen peroxide + L-Methionine → H2O + L-methionine-R-sulfoxide | cytosol | - | - | -
Methionine synthase | 5-Methyltetrahydrofolate + L-Homocysteine → H+ + L-Methionine + 5,6,7,8-Tetrahydrofolate | cytosol | 2.1.1.13 | metH [Rv2124c] and metE [Rv1133c] | -
5 methyltetrahydropteroyltriglutamate homocysteine S methyltransferase | L-Homocysteine + 5 Methyltetrahydropteroyltri L glutamate → Tetrahydropteroyltri L glutamate + L-Methionine | cytosol | 2.1.1.14 | metE [Rv1133c] | -
O-succinylhomoserine lyase (L-cysteine) | L-Cysteine + O-Succinyl-L-homoserine ⇌ L-Cystathionine + H+ + Succinate | cytosol | 2.5.1.48 | metB [Rv1079] | -
O succinylhomoserine lyase  elimination   reversible | H2O + O-Succinyl-L-homoserine ⇌ 2-Oxobutanoate + H+ + Ammonium + Succinate | cytosol | 4.2.99.9, 2.5.1.48 | metB [Rv1079] | -
Methylthioadenosine nucleosidase | 5-Methylthioadenosine + H2O → 5-Methylthio-D-ribose + Adenine | cytosol | 3.2.2.9, 3.2.2.16 | mtn [Rv0091] | -
L-serine deaminase | L-Serine → Ammonium + Pyruvate | cytosol | 4.3.1.15, 4.3.1.19, 4.3.1.17 | sdaA [Rv0069c] | -
Serine O-acetyltransferase | Acetyl-CoA + L-Serine → O-Acetyl-L-serine + CoA | cytosol | 2.3.1.30 | cysE [Rv2335] | -
Cysteine synthase | O-Acetyl-L-serine + Hydrogen sulfide → Acetate + L-Cysteine + H+ | cytosol | 2.5.1.47, 2.5.1.65 | cysK1 [Rv2334] or cysM [Rv1336] | -
L-threonine deaminase | L-Threonine → 2-Oxobutanoate + Ammonium | cytosol | 4.3.1.19 | ilvA [Rv1559] | -
CYST_II | Hydrogen sulfide + O-Phospho-L-serine → L-Cysteine + Phosphate | cytosol | - | cysK2 [Rv0848] | -
O-succinylhomoserine lyase (H2S) | Hydrogen sulfide + O-Succinyl-L-homoserine → H+ + L-Homocysteine + Succinate | cytosol | 2.5.1.48, 2.5.1.- | metZ [Rv0391] | -
O-Phospho-L-Serine-dependent S-Suflocysteine Synthase | H+ + O-Phospho-L-serine + Thiosulfate → Phosphate + S-Sulfo-L-cysteine | cytosol | - | cysK2 [Rv0848] | -
5  methylthioadenosine phosphorylase | 5-Methylthioadenosine + Phosphate → 5-Methylthio-5-deoxy-D-ribose 1-phosphate + Adenine | cytosol | 2.4.2.28 | Rv0535 | -
CysO-dependent L-cystein biosynthesis CysM | CysO-SH + O-Phospho-L-serine → CysO-Cysteine + Phosphate | cytosol | - | cysM [Rv1336] | -
CysO-dependent L-cystein biosynthesis Mec+ | CysO-Cysteine → CysO + L-Cysteine | cytosol | - | mec [Rv1334] | -
CysO Adenylation by MoeZ | ATP + CysO + H2O → CysO-amp + H+ + Diphosphate | cytosol | - | moeB1 [Rv3206c] | -
CysO Sulfuration by MoeZ | CysO-amp + Hydrogen sulfide → AMP + CysO-SH | cytosol | - | moeB1 [Rv3206c] | -

Genes: sahH, mtn, cysA2, sseB, cysA3, sseA, Rv0390, cysK1, cysM, Rv0075, Rv2294, cbs, mmuM, metA, metK, metH, metE, sdaA, cysE, metB, ilvA, metC, cysK2, metZ, mec, moeB1, Rv0535

Subsystem: Cysteine and methionine metabolism